Metabolic pathway of copper
Cuproptosis and Diabetic Osteoporosis: Mechanisms and Therapeutic Prospects. Shih-Yu Chen, et al. Int J Mol Sci. 2026 Feb;27(3). PMC12897738, F1

The metabolic pathway of copper. Created in BioRender. Chen, W. (2026) https://BioRender.com/ldp5o5g

Text mining of the figure suggests these Homo sapiens genes: COX17, COX11, SCO1, SCO2, CCS, SOD1, ATOX1, ATP7B, ATP7A
